Oxaloacetic Acid
Homo sapiens, Comparative Toxicogenomics Database, MeSH D062907

Oxaloacetic Acid results in increased expression of mRNA:
- MT-CO2, GOT1, PPRC1, TFAM (PMID 26811028)
- PPARGC1A (PMID 23056435)

Oxaloacetic Acid results in increased expression of protein:
- MT-CO2, MDH1, PPARGC1A, PPARGC1B, PPRC1 (PMID 26811028)

Interactions in context:
- APP protein mutant form results in decreased abundance of Oxaloacetic Acid (PMID 39172838)
- PF-06840003 inhibits the reaction [APP protein mutant form results in decreased abundance of Oxaloacetic Acid] (PMID 39172838)
- Oxaloacetic Acid results in increased expression of and results in increased phosphorylation of SIRT1 protein (PMID 26811028)
